One subsystem of Pseudomonas aeruginosa UCBPP-PA14 (BioModels MODEL2106110001), a genome-scale metabolic model of Pseudomonas aeruginosa UCBPP-PA14: 40 reactions and 27 genes.

1. Acyl-CoA dehydrogenase (decanoyl-CoA), EC 1.3.99.3
   FAD + Decanoyl-CoA → FADH2 + (2E)-Decenoyl-CoA  (cytosol)
   Genes: PA14_52900 or PA14_06600 or PA14_31580
   Note: *JAB 06/23/14 - switched out NAD for FAD based on literature, switched direction of reaction (SEED is wrong), rxn03252 geq rxn03253, PA2550 equivalent in putida shows clear affinity for dodecanoyl-CoA; JAB 12/19/13 - fatty acid and lipid pathways from Burk mods, GPRs double checked by JAB

2. 3-hydroxyacyl-CoA dehydratase (3-hydroxydecanoyl-CoA), EC 4.2.1.17, 4.2.1.74
   (S)-Hydroxydecanoyl-CoA ⇌ H2O + (2E)-Decenoyl-CoA  (cytosol)
   Genes: PA14_65840 or PA14_43440 or paaH or PA14_56250 or PA14_68530 or PA14_54660 or moaA2 or fadB or foaA
   Note: *JAB 12/19/13 - fatty acid and lipid pathways from Burk mods, GPRs double checked by JAB

3. Acyl-CoA dehydrogenase (dodecanoyl-CoA), EC 1.3.99.3
   FAD + Lauroyl-CoA → FADH2 + (2E)-Dodecenoyl-CoA  (cytosol)
   Genes: PA14_52900 or PA14_06600 or PA14_31580
   Note: *JAB 06/23/14 - switched out NAD for FAD based on literature, switched direction of reaction (SEED is wrong), rxn10013 geq rxn02702, PA2550 equivalent in putida shows clear affinity for med-long chain FAs; JAB 12/19/13 - fatty acid and lipid pathways from Burk mods, GPRs double checked by JAB

4. 3-hydroxyacyl-CoA dehydratase (3-hydroxydodecanoyl-CoA), EC 4.2.1.17, 4.2.1.74
   (S)-3-Hydroxydodecanoyl-CoA ⇌ H2O + (2E)-Dodecenoyl-CoA  (cytosol)
   Genes: PA14_65840 or PA14_43440 or paaH or PA14_56250 or PA14_68530 or PA14_54660 or moaA2 or fadB or foaA
   Note: *JAB 12/19/13 - fatty acid and lipid pathways from Burk mods, GPRs double checked by JAB

5. Acyl-CoA dehydrogenase (octanoyl-CoA), EC 1.3.99.3
   FAD + Octanoyl-CoA → FADH2 + (2E)-Octenoyl-CoA  (cytosol)
   Genes: PA14_52900 or PA14_06600 or PA14_31580
   Note: *JAB 06/23/14 - switched out NAD for FAD based on literature, switched direction of reaction (SEED is wrong), rxn10011 geq rxn02679; JAB 12/19/13 - fatty acid and lipid pathways from Burk mods, GPRs double checked by JAB

6. 3-hydroxyacyl-CoA dehydratase (3-hydroxyoctanoyl-CoA), EC 4.2.1.17, 4.2.1.74
   (S)-Hydroxyoctanoyl-CoA ⇌ H2O + (2E)-Octenoyl-CoA  (cytosol)
   Genes: PA14_65840 or PA14_43440 or paaH or PA14_56250 or PA14_68530 or PA14_54660 or moaA2 or fadB or foaA
   Note: *JAB 12/19/13 - fatty acid and lipid pathways from Burk mods, GPRs double checked by JAB

7. Acyl-CoA dehydrogenase (hexanoyl-CoA), EC 1.3.99.3
   FAD + Hexanoyl-CoA → FADH2 + (2E)-Hexenoyl-CoA  (cytosol)
   Genes: PA14_52900 or PA14_06600 or acdA
   Note: *JAB 06/23/14 - switched out NAD for FAD based on literature, switched direction of reaction (SEED is wrong), rxn10013 geq rxn02702, PA2552 equivalent in putida shows clear affinity for hexanoyl-CoA; JAB 12/19/13 - fatty acid and lipid pathways from Burk mods, GPRs double checked by JAB

8. 3-hydroxyacyl-CoA dehydratase (3-hydroxyhexanoyl-CoA), EC 4.2.1.17, 4.2.1.74
   (S)-Hydroxyhexanoyl-CoA ⇌ H2O + (2E)-Hexenoyl-CoA  (cytosol)
   Genes: PA14_65840 or PA14_43440 or paaH or PA14_56250 or PA14_68530 or PA14_54660 or moaA2 or fadB or foaA
   Note: *JAB 12/19/13 - fatty acid and lipid pathways from Burk mods, GPRs double checked by JAB

9. Acyl-CoA dehydrogenase (butanoyl-CoA), EC 1.3.3.6, 1.3.99.-, 1.3.99.2, 1.3.99.3
   FAD + Butyryl-CoA → Crotonyl-CoA + FADH2  (cytosol)
   Genes: PA14_52900 or PA14_06600 or acdA
   Note: *JAB 06/23/14 - switched out NAD for FAD based on literature, switched direction of reaction (SEED is wrong), rxn10013 geq rxn02702, PA2552 equivalent in putida shows clear affinity for butyryl-CoA; JAB 12/19/13 - fatty acid and lipid pathways from Burk mods, GPRs double checked by JAB

10. GLUTCOADHc, EC 1.3.8.6, 1.3.99.7
   FAD + H+ + Glutaryl-CoA ⇌ CO2 + Crotonyl-CoA + FADH2  (cytosol)
   Genes: gcdH
   Note: *JAB 07/16/14 - corrected subsystem assignment

11. 3-hydroxyacyl-CoA dehydrogenase (acetoacetyl-CoA), EC 1.1.1.211, 1.1.1.35
   NAD + (S)-3-Hydroxybutyryl-CoA ⇌ NADH + H+ + Acetoacetyl-CoA  (cytosol)
   Genes: fadB or foaA or paaH or paaH or PA14_68530
   Note: *JAB 06/23/14 - correctly using NAD as cofactor; ASB 2/7/14 - added parenthesis to front of GPR; JAB 12/19/13 - fatty acid and lipid pathways from Burk mods, GPRs double checked by JAB

12. 3-hydroxyacyl-CoA dehydrogenase (3-oxododecanoyl-CoA), EC 1.1.1.211, 1.1.1.35
   NAD + (S)-3-Hydroxydodecanoyl-CoA ⇌ NADH + H+ + 3-Oxododecanoyl-CoA  (cytosol)
   Genes: fadB or foaA or paaH or paaH or PA14_68530
   Note: *JAB 06/23/14 - correctly using NAD as cofactor; ASB 2/7/14 - added parenthesis to front of GPR; JAB 12/19/13 - fatty acid and lipid pathways from Burk mods, GPRs double checked by JAB

13. Acetyl-CoA C-acyltransferase (decanoyl-CoA) (r), EC 2.3.1.16, 2.3.1.9
   Acetyl-CoA + Decanoyl-CoA ⇌ CoA + 3-Oxododecanoyl-CoA  (cytosol)
   Genes: pcaF or paaJ or foaB or phaA
   Note: *JAB 12/19/13 - fatty acid and lipid pathways from Burk mods, GPRs double checked by JAB

14. 3-hydroxyacyl-CoA dehydrogenase (3-oxohexadecanoyl-CoA), EC 1.1.1.211, 1.1.1.35
   NAD + (S)-3-Hydroxyhexadecanoyl-CoA ⇌ NADH + H+ + 3-Oxopalmitoyl-CoA  (cytosol)
   Genes: fadB or foaA or paaH or paaH or PA14_68530
   Note: *JAB 06/23/14 - correctly using NAD as cofactor; ASB 2/7/14 - added parenthesis to front of GPR; JAB 12/19/13 - fatty acid and lipid pathways from Burk mods, GPRs double checked by JAB

15. Acetyl-CoA C-acyltransferase (tetradecanoyl-CoA) (r), EC 2.3.1.155, 2.3.1.16, 2.3.1.9
   Acetyl-CoA + Myristoyl-CoA ⇌ CoA + 3-Oxopalmitoyl-CoA  (cytosol)
   Genes: pcaF or paaJ or foaB or phaA
   Note: *JAB 12/19/13 - fatty acid and lipid pathways from Burk mods, GPRs double checked by JAB

16. 3-hydroxyacyl-CoA dehydrogenase (3-oxotetradecanoyl-CoA), EC 1.1.1.211, 1.1.1.35
   NAD + (S)-3-Hydroxytetradecanoyl-CoA ⇌ NADH + H+ + 3-Oxotetradecanoyl-CoA  (cytosol)
   Genes: fadB or foaA or paaH or paaH or PA14_68530
   Note: *JAB 06/23/14 - correctly using NAD as cofactor; ASB 2/7/14 - added parenthesis to front of GPR; JAB 12/19/13 - fatty acid and lipid pathways from Burk mods, GPRs double checked by JAB

17. Acetyl-CoA C-acyltransferase (dodecanoyl-CoA) (r), EC 2.3.1.16, 2.3.1.9
   Acetyl-CoA + Lauroyl-CoA ⇌ CoA + 3-Oxotetradecanoyl-CoA  (cytosol)
   Genes: pcaF or paaJ or foaB or phaA
   Note: *JAB 12/19/13 - fatty acid and lipid pathways from Burk mods, GPRs double checked by JAB

18. 3-hydroxyacyl-CoA dehydrogenase (3-oxodecanoyl-CoA), EC 1.1.1.211, 1.1.1.35
   NAD + (S)-Hydroxydecanoyl-CoA ⇌ NADH + H+ + 3-Oxodecanoyl-CoA  (cytosol)
   Genes: fadB or foaA or paaH or paaH or PA14_68530
   Note: *JAB 06/23/14 - correctly using NAD as cofactor; ASB 2/7/14 - added parenthesis to front of GPR; JAB 12/19/13 - fatty acid and lipid pathways from Burk mods, GPRs double checked by JAB

19. Acetyl-CoA C-acyltransferase (octanoyl-CoA) (r), EC 2.3.1.16, 2.3.1.9
   Acetyl-CoA + Octanoyl-CoA ⇌ CoA + 3-Oxodecanoyl-CoA  (cytosol)
   Genes: pcaF or paaJ or foaB or phaA
   Note: *JAB 12/19/13 - fatty acid and lipid pathways from Burk mods, GPRs double checked by JAB

20. 3-hydroxyacyl-CoA dehydrogenase (3-oxohexanoyl-CoA), EC 1.1.1.211, 1.1.1.35
   NAD + (S)-Hydroxyhexanoyl-CoA ⇌ NADH + H+ + 3-Oxohexanoyl-CoA  (cytosol)
   Genes: fadB or foaA or paaH or paaH or PA14_68530
   Note: *JAB 06/23/14 - correctly using NAD as cofactor; ASB 2/7/14 - added parenthesis to front of GPR; JAB 12/19/13 - fatty acid and lipid pathways from Burk mods, GPRs double checked by JAB

21. Acetyl-CoA C-acyltransferase (butanoyl-CoA) (r), EC 2.3.1.16, 2.3.1.9
   Acetyl-CoA + Butyryl-CoA ⇌ CoA + 3-Oxohexanoyl-CoA  (cytosol)
   Genes: pcaF or paaJ or atoB or foaB
   Note: *JAB 12/19/13 - fatty acid and lipid pathways from Burk mods, GPRs double checked by JAB

22. 3-hydroxyacyl-CoA dehydrogenase (3-oxooctanoyl-CoA), EC 1.1.1.211, 1.1.1.35
   NAD + (S)-Hydroxyoctanoyl-CoA ⇌ NADH + H+ + 3-Oxooctanoyl-CoA  (cytosol)
   Genes: fadB or foaA or paaH or paaH or PA14_68530
   Note: *JAB 06/23/14 - correctly using NAD as cofactor; ASB 2/7/14 - added parenthesis to front of GPR; JAB 12/19/13 - fatty acid and lipid pathways from Burk mods, GPRs double checked by JAB

23. Acetyl-CoA C-acyltransferase (hexanoyl-CoA) (r), EC 2.3.1.16, 2.3.1.9
   Acetyl-CoA + Hexanoyl-CoA ⇌ CoA + 3-Oxooctanoyl-CoA  (cytosol)
   Genes: pcaF or paaJ or foaB or phaA
   Note: *JAB 12/19/13 - fatty acid and lipid pathways from Burk mods, GPRs double checked by JAB

24. (3R)-3-Hydroxyoctadecanoyl-[acyl-carrier-protein]:NADP+ oxidoreductase, EC 1.1.1.330
   NADPH + H+ + 3-Oxostearoyl-[acp] ⇌ NADP + (3R)-3-Hydroxyoctadecanoyl-[acyl-carrier protein]  (cytosol)
   Genes: fabG
   Note: *JAB 06/22/14 - PA2967 is fabG (nadp specific)

25. enoyl-[acyl-carrier-protein] reductase (NADH) (n-C18:1), EC 1.3.1.9
   NADH + H+ + trans-3-cis-11-vacceoyl-[acyl-carrier protein] → NAD + Octadecenoyl-ACP  (cytosol)
   Genes: PA14_40890 or PA14_43180
   Note: *JAB 12/13/13 - req. for cpd15534[c] synthesis, direct translation from Burk for lipid pathway GPRs, needs curation based on literature, switched rPY00155 for rxn08398, originally (BCAM0140 - 9e-99) or (BCAM1608 - 7e-35)

26. FACOAL140(ISO), EC 6.2.1.3
   ATP + CoA + H+ + fa1 → PPi + AMP + fa1coa  (cytosol)
   Genes: fadD1 or fadD2 or PA14_31470 or PA14_13110 or PA14_09660
   Note: *JAB 12/19/13 - fatty acid and lipid pathways from Burk mods, GPRs double checked by JAB

27. FACOAL150(anteiso), EC 6.2.1.3
   ATP + CoA + H+ + fa4 → PPi + AMP + fa4coa  (cytosol)
   Genes: fadD1 or fadD2 or PA14_31470 or PA14_13110 or PA14_09660
   Note: *JAB 12/19/13 - fatty acid and lipid pathways from Burk mods, GPRs double checked by JAB

28. FACOAL150(ISO), EC 6.2.1.3
   ATP + CoA + H+ + fa3 → PPi + AMP + fa3coa  (cytosol)
   Genes: fadD1 or fadD2 or PA14_31470 or PA14_13110 or PA14_09660
   Note: *JAB 12/19/13 - fatty acid and lipid pathways from Burk mods, GPRs double checked by JAB

29. FACOAL160(ISO), EC 6.2.1.3
   ATP + CoA + H+ + fa6 → PPi + AMP + fa6coa  (cytosol)
   Genes: fadD1 or fadD2 or PA14_31470 or PA14_13110 or PA14_09660
   Note: *JAB 12/19/13 - fatty acid and lipid pathways from Burk mods, GPRs double checked by JAB

30. FACOAL170(anteiso), EC 6.2.1.3
   ATP + CoA + H+ + fa12 → PPi + AMP + fa12coa  (cytosol)
   Genes: fadD1 or fadD2 or PA14_31470 or PA14_13110 or PA14_09660
   Note: *JAB 12/19/13 - fatty acid and lipid pathways from Burk mods, GPRs double checked by JAB

31. FACOAL170(ISO), EC 6.2.1.3
   ATP + CoA + H+ + fa11 → PPi + AMP + fa11coa  (cytosol)
   Genes: fadD1 or fadD2 or PA14_31470 or PA14_13110 or PA14_09660
   Note: *JAB 12/19/13 - fatty acid and lipid pathways from Burk mods, GPRs double checked by JAB

32. fatty-acid--CoA ligase (hexadecenoate), peroxisomal, EC 6.2.1.3
   ATP + CoA + H+ + hexadecenoate → PPi + AMP + Hexadecenoyl-CoA  (cytosol)
   Genes: fadD1 or fadD2 or PA14_31470 or PA14_13110 or PA14_09660
   Note: *JAB 12/19/13 - fatty acid and lipid pathways from Burk mods, GPRs double checked by JAB

33. fatty-acid--CoA ligase (octadecanoate), EC 6.2.1.3
   ATP + CoA + H+ + ocdca → PPi + AMP + strcoa  (cytosol)
   Genes: fadD1 or fadD2 or PA14_31470 or PA14_13110 or PA14_09660
   Note: *JAB 12/19/13 - fatty acid and lipid pathways from Burk mods, GPRs double checked by JAB

34. fatty-acid--CoA ligase (octadecenoate), EC 6.2.1.3
   ATP + CoA + H+ + octadecenoate → PPi + AMP + Octadecenoyl-CoA  (cytosol)
   Genes: fadD1 or fadD2 or PA14_31470 or PA14_13110 or PA14_09660
   Note: *JAB 12/19/13 - fatty acid and lipid pathways from Burk mods, GPRs double checked by JAB

35. fatty-acid--CoA ligase (tetradecanoate), EC 6.2.1.3
   ATP + CoA + H+ + Myristic acid → PPi + AMP + Myristoyl-CoA  (cytosol)
   Genes: fadD1 or fadD2 or PA14_31470 or PA14_13110 or PA14_09660
   Note: *JAB 12/19/13 - fatty acid and lipid pathways from Burk mods, GPRs double checked by JAB

36. Acyl-CoA dehydrogenase (tetradecanoyl-CoA), EC 1.3.99.3
   FAD + Myristoyl-CoA → FADH2 + (2E)-Tetradecenoyl-CoA  (cytosol)
   Genes: PA14_52900 or PA14_06600 or PA14_31580
   Note: *JAB 06/23/14 - switched out NAD for FAD based on literature, switched direction of reaction (SEED is wrong), PA2550 putida equivalent shows affinity for med-long chain FAs rxn10014 geq rxn02803; JAB 12/19/13 - fatty acid and lipid pathways from Burk mods, GPRs double checked by JAB

37. 3-hydroxyacyl-CoA dehydratase (3-hydroxytetradecanoyl-CoA), EC 4.2.1.17, 4.2.1.74
   (S)-3-Hydroxytetradecanoyl-CoA ⇌ H2O + (2E)-Tetradecenoyl-CoA  (cytosol)
   Genes: PA14_65840 or PA14_43440 or paaH or PA14_56250 or PA14_68530 or PA14_54660 or moaA2 or fadB or foaA
   Note: *JAB 12/19/13 - fatty acid and lipid pathways from Burk mods, GPRs double checked by JAB

38. Fatty acid  CoA ligase  hexadecanoate, EC 6.2.1.3
   ATP + CoA + Palmitate → PPi + AMP + Palmitoyl-CoA  (cytosol)
   Genes: fadD1 or fadD2 or PA14_31470 or PA14_13110 or PA14_09660
   Note: *JAB 12/19/13 - fatty acid and lipid pathways from Burk mods, GPRs double checked by JAB

39. Acyl-CoA dehydrogenase (hexadecanoyl-CoA), EC 1.3.99.3
   FAD + Palmitoyl-CoA → FADH2 + (2E)-Hexadecenoyl-CoA  (cytosol)
   Genes: PA14_52900 or PA14_06600 or PA14_31580
   Note: *JAB 06/23/14 - switched out NAD for FAD based on literature, switched direction of reaction (SEED is wrong), rxn05732 geq rxn00946; JAB 12/19/13 - fatty acid and lipid pathways from Burk mods, GPRs double checked by JAB

40. 3-hydroxyacyl-CoA dehydratase (3-hydroxyhexadecanoyl-CoA), EC 4.2.1.17, 4.2.1.74
   (S)-3-Hydroxyhexadecanoyl-CoA ⇌ H2O + (2E)-Hexadecenoyl-CoA  (cytosol)
   Genes: PA14_65840 or PA14_43440 or paaH or PA14_56250 or PA14_68530 or PA14_54660 or moaA2 or fadB or foaA
   Note: *JAB 12/19/13 - fatty acid and lipid pathways from Burk mods, GPRs double checked by JAB

Subsystem: Fatty acid metabolism